garcinol
Apis mellifera, Comparative Toxicogenomics Database, MeSH C054597

Effects on cell and tissue processes:
- garcinol affects histone H3 acetylation, in Brain (PMID 26773101)
